MNXR135640: L-iduronidase

Reaction: L-idopyranuronic acid = H2O
Not balanced or not checked.
Compounds:
- L-idopyranuronic acid (MNXM163836; chebi:47903), C6H10O7, charge 0, SMILES O=C(O)[C@@H]1OC(O)[C@H](O)[C@@H](O)[C@@H]1O
- H2O (WATER; mnx:WATER), H2O, charge 0, SMILES [H]O[H]
EC numbers: 3.2.1.76 (L-iduronidase)

The same reaction in each source database:
- ModelSEED rxn07613: H2O = L-Iduronic acid
